PIAS4 (protein inhibitor of activated STAT 4)
Homo sapiens, UbiBrowser, known E3 ligase substrates

E3 family: RING

Substrates (2):
- ETS1 (ETS proto-oncogene 1, transcription factor): Deletion analysis showed that the TAD (transcriptional activation domain), which has been identified as the interaction domain with PIASy, was also required for Ets-1 ubiquitination and proteasomal degradation; PMID 17456046
- YY1 (YY1 transcription factor): We also discovered that PIASy, a SUMO E3 ligase, is a novel YY1-interacting protein and can stimulate the sumoylation of YY1 both in vitro and in vivo; PMID 17353273
